acetyl (11Z)-octadec-11-enoate (cpd32517) in ModelSEED biochemistry

formula C20H38O2, charge 0, mass 310.519; SMILES CCCCCC/C=C\CCCCCCCCCCOC(C)=O; InChIKey QSZKEDWVAOAFQY-HJWRWDBZSA-N

Synonyms: cis-vaccenyl acetate

MetaCyc CPD-20984

Formed in:
- Acetyl-CoA + (11Z)-octadec-11-en-1-ol <=> CoA + acetyl (11Z)-octadec-11-enoate (rxn44345)
Consumed in:
- H2O + acetyl (11Z)-octadec-11-enoate => Acetate + H+ + (11Z)-octadec-11-en-1-ol (rxn42050, EC 3.1.1.6)